MNXR183999: reaction in the MetaNetX namespace

Reaction: (E)-4-coumaroyl-CoA + H(+) + O2 + NADPH = (E)-caffeoyl-CoA + NADP(+) + H2O
Mass and charge balanced.
Compounds:
- (E)-4-coumaroyl-CoA (MNXM1363816; chebi:85008), C30H38N7O18P3S, charge -4, SMILES CC(C)(COP(=O)([O-])OP(=O)([O-])OC[C@H]1O[C@@H](N2C=NC3=C2N=CN=C3N)[C@H](O)[C@@H]1OP(=O)([O-])[O-])[C@@H](O)C(=O)NCCC(=O)NCCSC(=O)/C=C/C1=CC=C(O)C=C1
- H(+) (MNXM1; mnx:PROTON), H, charge 1, SMILES [H+]
- O2 (MNXM735438; chebi:15379), O2, charge 0, SMILES O=O
- NADPH (MNXM738702; chebi:57783), C21H26N7O17P3, charge -4, SMILES NC(=O)C1=CN([C@@H]2O[C@H](COP(=O)([O-])OP(=O)([O-])OC[C@H]3O[C@@H](N4C=NC5=C4N=CN=C5N)[C@H](OP(=O)([O-])[O-])[C@@H]3O)[C@@H](O)[C@H]2O)C=CC1
- (E)-caffeoyl-CoA (MNXM1369521; chebi:87136), C30H38N7O19P3S, charge -4, SMILES CC(C)(COP(=O)([O-])OP(=O)([O-])OC[C@H]1O[C@@H](N2C=NC3=C2N=CN=C3N)[C@H](O)[C@@H]1OP(=O)([O-])[O-])[C@@H](O)C(=O)NCCC(=O)NCCSC(=O)/C=C/C1=CC=C(O)C(O)=C1
- NADP(+) (MNXM5; chebi:58349), C21H25N7O17P3, charge -3, SMILES NC(=O)C1=CC=C[N+]([C@@H]2O[C@H](COP(=O)([O-])OP(=O)([O-])OC[C@H]3O[C@@H](N4C=NC5=C4N=CN=C5N)[C@H](OP(=O)([O-])[O-])[C@@H]3O)[C@@H](O)[C@H]2O)=C1
- H2O (WATER; mnx:WATER), H2O, charge 0, SMILES [H]O[H]

The same reaction in each source database:
- ModelSEED rxn41351: NADPH + O2 + H+ + 4-Coumaroyl-CoA = H2O + NADP + Caffeoyl-CoA
